Characterised fungal biosynthetic genes: rugulosin A (FunBGCs)

Organism: Talaromyces sp. YE3016

Genes, in cluster order
- rugL (QZS37292.1; 481 aa, +): transcription factor RugL

References: PMID 34432466